Fengabine (USAN/INN)
KEGG drug D04149

Properties:
Formula: C17H17Cl2NO
Exact mass: 321.0687
Mol weight: 322.23

Efficacy:
Antidepressant

Comment:
GABA (gamma-aminobutyric acid) mimetic

Cross-references:
CAS: 80018-06-0
PubChem: 47206096
LigandBox: D04149
NIKKAJI: J33.123F
